MNXR97532: Dimethyl sulfoxide reductase (Demethylmenaquinol 8)

Reaction: 2-demethylmenaquinone-8 (MNXM2178) [side 1] + dimethyl sulfide (MNXM444) [side 2] + H2O (WATER) [side 2] = 2-demethylmenaquinol-8 (MNXM558) [side 1] + dimethyl sulfoxide (MNXM745) [side 2]
Mass and charge balanced. Transport between compartments.
Compounds:
- 2-demethylmenaquinone-8 (MNXM2178; chebi:48455), C50H70O2, charge 0, SMILES CC(C)=CCC/C(C)=C/CC/C(C)=C/CC/C(C)=C/CC/C(C)=C/CC/C(C)=C/CC/C(C)=C/CC/C(C)=C/CC1=CC(=O)C2=CC=CC=C2C1=O
- dimethyl sulfide (MNXM444; chebi:17437), C2H6S, charge 0, SMILES CSC
- H2O (WATER; mnx:WATER), H2O, charge 0, SMILES [H]O[H]
- 2-demethylmenaquinol-8 (MNXM558; chebi:61873), C50H72O2, charge 0, SMILES CC(C)=CCC/C(C)=C/CC/C(C)=C/CC/C(C)=C/CC/C(C)=C/CC/C(C)=C/CC/C(C)=C/CC/C(C)=C/CC1=CC(O)=C2C=CC=CC2=C1O
- dimethyl sulfoxide (MNXM745; chebi:28262), C2H6OS, charge 0, SMILES CS(C)=O

The same reaction in each source database:
- BiGG DMSOR2e (Dimethyl sulfoxide reductase (Demethylmenaquinol 8)): 2-Demethylmenaquinone 8 [cytosol] + Dimethyl sulfide [extracellular] + H2O H2O [extracellular] = 2-Demethylmenaquinol 8 [cytosol] + Dimethyl sulfoxide [extracellular]
- BiGG DMSOR2pp (Dimethyl sulfoxide reductase (Demethylmenaquinol 8) (periplasm)): 2-Demethylmenaquinone 8 [cytosol] + Dimethyl sulfide [periplasm] + H2O H2O [periplasm] = 2-Demethylmenaquinol 8 [cytosol] + Dimethyl sulfoxide [periplasm]
- ModelSEED rxn08357 (Dimethyl sulfoxide reductase (Demethylmenaquinol 8) (periplasm); DMSOR2pp; Dimethyl sulfoxide reductase (Demethylmenaquinol 8)): DMSO [inside] + 2-Demethylmenaquinol 8 [outside] = H2O [inside] + Methyl sulfide [inside] + 2-Demethylmenaquinone 8 [outside]
- ModelSEED rxn10130 (Dimethyl sulfoxide reductase (Demethylmenaquinol 8); DMSOR2e): DMSO [inside] + 2-Demethylmenaquinol 8 [outside] = H2O [inside] + Methyl sulfide [inside] + 2-Demethylmenaquinone 8 [outside]
